bunazosin
Canis lupus familiaris, Comparative Toxicogenomics Database, MeSH C018176

Effects on cell and tissue processes:
- bunazosin inhibits the reaction [Acetaldehyde results in increased vasoconstriction], in Ear, Arteries (PMID 2905902)
- bunazosin inhibits the reaction [Norepinephrine results in increased vasoconstriction], in Optic Nerve, Arteries (PMID 2888679)
- bunazosin inhibits the reaction [Phenylephrine results in increased vasoconstriction], in Coronary Vessels, Arteries (PMID 2450235)
- bunazosin inhibits the reaction [Phenylephrine results in increased vasoconstriction], in Optic Nerve, Arteries (PMID 2888679)
